Pathway figure: Simplified model showing the role of AtHSPR in GA- and light intensity-dependent regulation of flowering time and seed set in Arabidopsis
Paper: AtHSPR is involved in GA- and light intensity-mediated control of flowering time and seed set in Arabidopsis. Tao Yang, et al. J Exp Bot. 2020 Jun 22;71(12):3543-3559. PMC7475253, F11

Caption: A simplified model showing the role of AtHSPR in GA- and light intensity-dependent regulation of flowering time and seed set in Arabidopsis. Under long-day (LD), short-day (SD), and low light-intensity conditions, AtHSPR may interact with OFP1 and KNAT5 and affect the expression of GA synthesis genes (GA3ox and GA20ox) and GA catabolism genes (GA2ox), which subsequently activates GA-dependent signaling. AtHSPR may also interact with the light intensity-dependent pathway to promote flowering time and seed set. Lines with arrows indicate promotion, lines with blocked ends indicate inhibition.
